Moxifloxacin
Homo sapiens, Comparative Toxicogenomics Database, MeSH D000077266

Moxifloxacin results in decreased secretion of protein:
- CXCL8, IL1B, TNF (PMID 16352735)
- MMP1, MMP3, MMP9 (PMID 24890593)

Moxifloxacin results in decreased expression of protein:
- IFNG, IL4 (PMID 16006447)
- RELA (PMID 16352735)

Moxifloxacin results in decreased activity of protein:
- KCNH2 (PMID 24052561)
- PON1 (PMID 31581362)

Moxifloxacin results in decreased phosphorylation of protein:
- MAPK1, MAPK3 (PMID 16352735)

Moxifloxacin results in increased secretion of protein:
- MMP1, MMP3 (PMID 24890593)

Interactions in context:
- Moxifloxacin inhibits the reaction [Cadmium results in increased secretion of CXCL8 protein] (PMID 39808652)
- Moxifloxacin inhibits the reaction [Camptothecin results in increased secretion of CXCL8 protein] (PMID 18191106)
- Moxifloxacin inhibits the reaction [Cadmium results in increased secretion of IL6 protein] (PMID 39808652)
- Moxifloxacin inhibits the reaction [Cadmium results in increased phosphorylation of MAPK1 protein] (PMID 39808652)
- Moxifloxacin inhibits the reaction [Cadmium results in increased phosphorylation of MAPK3 protein] (PMID 39808652)
- Moxifloxacin inhibits the reaction [Cadmium results in increased phosphorylation of RELA protein] (PMID 39808652)
- [Moxifloxacin co-treated with Camptothecin] results in decreased activity of TOP1 protein (PMID 18191106)
- UGT1A1 protein results in increased glucuronidation of Moxifloxacin (PMID 15769885)
- UGT1A3 protein results in increased glucuronidation of Moxifloxacin (PMID 15769885)
- UGT1A7 protein results in increased glucuronidation of Moxifloxacin (PMID 15769885)
- UGT1A9 protein results in increased glucuronidation of Moxifloxacin (PMID 15769885)

Effects on cell and tissue processes:
- Moxifloxacin affects regulation of cytosolic calcium ion concentration, in Myocytes, Cardiac, Stem Cells (PMID 28717111)
